Pathway figure: Schematic summarizing key features of the NIC-activated antiapoptotic cascade
Paper: Notch-activated signaling cascade interacts with mitochondrial remodeling proteins to regulate cell survival. Lakshmi R. Perumalsamy, et al. Proc Natl Acad Sci U S A. 2010 Apr 13;107(15):6882-6887. PMC2872423, Fig. 7
Text mining of the figure suggests these Homo sapiens genes: AKT1, AKT3, AKT2, NOTCH2, NOTCH1, NOTCH3, NOTCH4, BAX

Caption: Schematic summarizing key features of the NIC-activated antiapoptotic cascade. Cytoplasmic NIC activity, inhibited apoptosis coordinated by mitochondria in cell lines (triggered using Bax), and primary T cells. The mitochondrial remodeling proteins—Mitofusins—are identified in this work as key intermediates in the antiapoptotic cascade, regulating mitochondrial function and connectivity downstream of the NIC-Akt signaling pathway. Despite evidence of mitochondrial pools of NIC and Akt, we do not detect stable, direct associations between NIC-MFN-AKT suggesting the possibility of dynamic interactions among these molecules regulating signaling outputs.
